EC 4.2.1.1: carbonic anhydrase (BRENDA) (part 23 of 30)
Reaction: H2CO3 = CO2 + H2O

Kumar, R.S.; Hendrick, W.; Correll, J.B.; Patterson, A.D.; Melville, S.B.; Ferry, J.G. Biochemistry and physiology of the beta class carbonic anhydrase (Cpb) from Clostridium perfringens strain 13 (2013), J. Bacteriol., 195, 2262-2269.
Organisms: Clostridium perfringens
Substrates and products: CO2 + H2O -> H2CO3
Metals and ions: Zn2+ (enzyme contains one active site zinc per subunit)
KM: 3.1 mM for CO2 (pH not specified in the publication, 25°C)
kcat: 15000 s-1 for CO2 (pH not specified in the publication, 25°C)
kcat/KM: 4800 mM-1 s-1 for CO2 (pH not specified in the publication, 25°C)
Function: malfunction (analyses of a cpb deletion mutant shows that Cpb is strictly required for growth when cultured in semi-defined medium and an atmosphere without CO2. Growth of the mutant is the same as that of the parent wild-type strain when cultured in nutrient-rich media with or without CO2 in the atmosphere, although elimination of glucose results in decreased production of acetate, propionate, and butyrate)
Subunits: tetramer (4 * 23000, gel filtration)
Molecular weight: 23000 Da (SDS-PAGE); 88000 Da (gel filtration, tetramer)
Temperature optimum: 25 °C (assay at)
Names used: CPB

Ozensoy, O.; Arslan, M.; Supuran, C.T. Carbonic anhydrase inhibitors: purification and inhibition studies of pigeon (Columba livia var. domestica) red blood cell carbonic anhydrase with sulfonamides (2011), J. Enzyme Inhib. Med. Chem., 26, 749-753.
Organisms: Columba livia
Substrates and products: CO2 + H2O -> H2CO3
Inhibitors (-): 2,2,2-trifluoro-N-(4-sulfamoylphenyl)acetamide; 2-methyl-N-(4-sulfamoylphenyl)propanamide; 3,3-dimethyl-N-(4-sulfamoylphenyl)butanamide; 3-[(phenylcarbamoyl)amino]benzenesulfonamide; 4-(2-([(4-sulfamoylphenyl)carbamothioyl]amino)ethyl)benzenesulfonamide; 4-(2-[(phenylcarbamothioyl)amino]ethyl)benzenesulfonamide; 4-(2-[(phenylcarbamoyl)amino]ethyl)benzenesulfonamide; 4-([(phenylcarbamothioyl)amino]methyl)benzenesulfonamide; 4-Aminobenzenesulfonamide; 4-chloro-6-[(phenylcarbamoyl)amino]benzene-1,3-disulfonamide; 4-sulfamoyl-N-[2-(4-sulfamoylphenyl)ethyl]benzamide; 4-[(methylsulfonyl)amino]benzenesulfonamide; 4-[(phenylsulfonyl)amino]benzenesulfonamide; 5-([(4-bromophenyl)sulfonyl]amino)-1,3,4-thiadiazole-2-sulfonamide; 5-([(4-nitrophenyl)sulfonyl]amino)-1,3,4-thiadiazole-2-sulfonamide; 6-ethoxy-1,3-benzothiazole-2-sulfonamide; acetazolamide; N-(4-sulfamoylbenzyl)benzenesulfonamide; N-(4-sulfamoylphenyl)acetamide; N-(4-sulfamoylphenyl)benzamide; N-(4-sulfamoylphenyl)butanamide; N-(4-sulfamoylphenyl)pentanamide; N-(4-sulfamoylphenyl)propanamide; N-(4-[(4-sulfamoylphenyl)sulfamoyl]phenyl)acetamide; N-[(2E)-5-sulfamoyl-1,3,4-thiadiazol-2(3H)-ylidene]furan-2-carboxamide
Ki: 0.0000019 mM for 5-([(4-bromophenyl)sulfonyl]amino)-1,3,4-thiadiazole-2-sulfonamide (pH 7.5, 20°C); 0.0000035 mM for 5-([(4-nitrophenyl)sulfonyl]amino)-1,3,4-thiadiazole-2-sulfonamide (pH 7.5, 20°C); 0.0000036 mM for N-[(2E)-5-sulfamoyl-1,3,4-thiadiazol-2(3H)-ylidene]furan-2-carboxamide (pH 7.5, 20°C); 0.000012 mM for 6-ethoxy-1,3-benzothiazole-2-sulfonamide (pH 7.5, 20°C); 0.000015 mM for 4-sulfamoyl-N-[2-(4-sulfamoylphenyl)ethyl]benzamide (pH 7.5, 20°C); 0.000016 mM for 4-(2-([(4-sulfamoylphenyl)carbamothioyl]amino)ethyl)benzenesulfonamide (pH 7.5, 20°C); 0.000031 mM for N-(4-sulfamoylbenzyl)benzenesulfonamide (pH 7.5, 20°C); 0.000036 mM for N-(4-[(4-sulfamoylphenyl)sulfamoyl]phenyl)acetamide (pH 7.5, 20°C); 0.000041 mM for 4-[(phenylsulfonyl)amino]benzenesulfonamide (pH 7.5, 20°C); 0.000071 mM for acetazolamide (pH 7.5, 20°C); 0.000079 mM for 4-chloro-6-[(phenylcarbamoyl)amino]benzene-1,3-disulfonamide (pH 7.5, 20°C); 0.000095 mM for N-(4-sulfamoylphenyl)benzamide (pH 7.5, 20°C); 0.000137 mM for 4-[(methylsulfonyl)amino]benzenesulfonamide (pH 7.5, 20°C); 0.000147 mM for 3,3-dimethyl-N-(4-sulfamoylphenyl)butanamide (pH 7.5, 20°C); 0.000156 mM for 3-[(phenylcarbamoyl)amino]benzenesulfonamide (pH 7.5, 20°C); 0.000238 mM for 4-(2-[(phenylcarbamoyl)amino]ethyl)benzenesulfonamide (pH 7.5, 20°C); 0.000325 mM for 2,2,2-trifluoro-N-(4-sulfamoylphenyl)acetamide (pH 7.5, 20°C); 0.000355 mM for N-(4-sulfamoylphenyl)butanamide (pH 7.5, 20°C); 0.00036 mM for N-(4-sulfamoylphenyl)pentanamide (pH 7.5, 20°C); 0.000369 mM for 2-methyl-N-(4-sulfamoylphenyl)propanamide (pH 7.5, 20°C); 0.000382 mM for N-(4-sulfamoylphenyl)propanamide (pH 7.5, 20°C); 0.000467 mM for N-(4-sulfamoylphenyl)acetamide (pH 7.5, 20°C); 0.000621 mM for 4-(2-[(phenylcarbamothioyl)amino]ethyl)benzenesulfonamide (pH 7.5, 20°C); 0.000679 mM for 4-([(phenylcarbamothioyl)amino]methyl)benzenesulfonamide (pH 7.5, 20°C); 0.00346 mM for 4-Aminobenzenesulfonamide (pH 7.5, 20°C)
kcat: 1300000 s-1 for CO2 (pH 7.5, 20°C)
kcat/KM: 110000 mM-1 s-1 for CO2 (pH 7.5, 20°C)
Molecular weight: 30000 Da (SDS-PAGE)
pH optimum: 7.5 (assay at)
Temperature optimum: 20 °C (assay at)
Purification: affinity chromatography
Names used: carbonic anhydrase; clCA

Capasso, C.; De Luca, V.; Carginale, V.; Cannio, R.; Rossi, M. Biochemical properties of a novel and highly thermostable bacterial alpha-carbonic anhydrase from Sulfurihydrogenibium yellowstonense YO3AOP1 (2012), J. Enzyme Inhib. Med. Chem., 27, 892-897.
Organisms: Sulfurihydrogenibium yellowstonense, Sulfurihydrogenibium yellowstonense YO3AO81
Substrates and products: CO2 + H2O -> H2CO3 [Sulfurihydrogenibium yellowstonense, Sulfurihydrogenibium yellowstonense YO3AO81]
KM: 26 mM for CO2 (Vmax: 7100 WAU/mg protein, pH 7.6, 0°C) [Sulfurihydrogenibium yellowstonense]
Molecular weight: 26000 Da (SDS-PAGE) [Sulfurihydrogenibium yellowstonense]
pH optimum: 7.6 (assay at) [Sulfurihydrogenibium yellowstonense]
Temperature optimum: assay at [Sulfurihydrogenibium yellowstonense]; 95 °C (optimum temperature) [Sulfurihydrogenibium yellowstonense]
Thermal stability: 100 °C (enzyme is active and stable for up to 50 h) [Sulfurihydrogenibium yellowstonense]
Cloning: expressed in Escherichia coli [Sulfurihydrogenibium yellowstonense]
Purification: affinity chromatography [Sulfurihydrogenibium yellowstonense]
Names used: alpha-carbonic anhydrase [Sulfurihydrogenibium yellowstonense]; SspCA [Sulfurihydrogenibium yellowstonense]

Del Prete, S.; Isik, S.; Vullo, D.; De Luca, V.; Carginale, V.; Scozzafava, A.; Supuran, C.T.; Capasso, C. DNA cloning, characterization, and inhibition studies of an alpha-carbonic anhydrase from the pathogenic bacterium Vibrio cholerae (2012), J. Med. Chem., 55, 10742-10748.
Organisms: Vibrio cholerae serotype O1
Substrates and products: CO2 + H2O -> H2CO3
Inhibitors (-): (4R)-4-(ethylamino)-2-(3-methoxypropyl)-3,4-dihydro-2H-thieno[3,2-e][1,2]thiazine-6-sulfonamide 1,1-dioxide; (4S,6S)-4-(ethylamino)-6-methyl-5,6-dihydro-4H-thieno[2,3-b]thiopyran-2-sulfonamide 7,7-dioxide; 1,2-benzothiazol-3(2H)-one 1,1-dioxide; 1-(1,2-benzoxazol-3-yl)methanesulfonamide; 2-aminobenzenesulfonamide; 2-hydrazinylbenzenesulfonamide; 2-methoxy-N-[(1-methylpyrrolidin-2-yl)methyl]-5-sulfamoylbenzamide; 4,5-dichlorobenzene-1,3-disulfonamide; 4-(1,1-dioxido-1,2-thiazinan-2-yl)benzenesulfonamide; 4-(2-aminoethyl)benzenesulfonamide; 4-(2-hydroxyethyl)benzenesulfonamide; 4-(5-methyl-3-phenyl-1,2-oxazol-4-yl)benzenesulfonamide; 4-(aminomethyl)benzenesulfonamide; 4-(hydroxymethyl)benzenesulfonamide; 4-amino-3-bromobenzenesulfonamide; 4-amino-3-chlorobenzenesulfonamide; 4-amino-3-fluorobenzenesulfonamide; 4-amino-3-iodobenzenesulfonamide; 4-amino-6-(trifluoromethyl)benzene-1,3-disulfonamide; 4-amino-6-chlorobenzene-1,3-disulfonamide; 4-amino-N-(4-sulfamoylbenzyl)benzenesulfonamide; 4-amino-N-(4-sulfamoylphenyl)benzenesulfonamide; 4-amino-N-[2-(4-sulfamoylphenyl)ethyl]benzenesulfonamide; 4-Aminobenzenesulfonamide; 4-hydrazinylbenzenesulfonamide; 4-sulfamoylbenzoic acid; 4-[(2-aminopyrimidin-4-yl)amino]benzenesulfonamide; 4-[5-(4-methylphenyl)-3-(trifluoromethyl)-1H-pyrazol-1-yl]benzenesulfonamide; 5-(3-chlorophenyl)-1,3,4-thiadiazole-2-sulfonamide; 5-amino-1,3,4-thiadiazole-2-sulfonamide; 5-imino-4-methyl-4,5-dihydro-1,3,4-thiadiazole-2-sulfonamide; 5-[(phenylsulfonyl)amino]-1,3,4-thiadiazole-2-sulfonamide; 6-chloro-3,4-dihydro-2H-1,2,4-benzothiadiazine-7-sulfonamide 1,1-dioxide; 6-ethoxy-1,3-benzothiazole-2-sulfonamide; 6-hydroxy-1,3-benzothiazole-2-sulfonamide; benzenesulfonamide; N-(3-chloro-1H-indol-7-yl)benzene-1,4-disulfonamide; N-(5-sulfamoyl-1,3,4-thiadiazol-2-yl)acetamide; N-[(2E)-3-methyl-5-sulfamoyl-1,3,4-thiadiazol-2(3H)-ylidene]acetamide; [(3aS,5aR,8aR,8bS)-2,2,7,7-tetramethyltetrahydro-3aH-bis[1,3]dioxolo[4,5-b:4',5'-d]pyran-3a-yl]methyl sulfamate
Ki: 0.00000059 mM for 5-(3-chlorophenyl)-1,3,4-thiadiazole-2-sulfonamide (pH 7.5, 20°C); 0.00000069 mM for 6-ethoxy-1,3-benzothiazole-2-sulfonamide (pH 7.5, 20°C); 0.0000025 mM for (4R)-4-(ethylamino)-2-(3-methoxypropyl)-3,4-dihydro-2H-thieno[3,2-e][1,2]thiazine-6-sulfonamide 1,1-dioxide (pH 7.5, 20°C); 0.0000036 mM for N-[(2E)-3-methyl-5-sulfamoyl-1,3,4-thiadiazol-2(3H)-ylidene]acetamide (pH 7.5, 20°C); 0.0000042 mM for 5-[(phenylsulfonyl)amino]-1,3,4-thiadiazole-2-sulfonamide (pH 7.5, 20°C); 0.0000042 mM for 4-amino-N-(4-sulfamoylphenyl)benzenesulfonamide (pH 7.5, 20°C); 0.0000047 mM for 6-hydroxy-1,3-benzothiazole-2-sulfonamide (pH 7.5, 20°C); 0.0000063 mM for (4S,6S)-4-(ethylamino)-6-methyl-5,6-dihydro-4H-thieno[2,3-b]thiopyran-2-sulfonamide 7,7-dioxide (pH 7.5, 20°C); 0.0000068 mM for N-(5-sulfamoyl-1,3,4-thiadiazol-2-yl)acetamide (pH 7.5, 20°C); 0.000008 mM for N-(3-chloro-1H-indol-7-yl)benzene-1,4-disulfonamide (pH 7.5, 20°C); 0.0000121 mM for 5-imino-4-methyl-4,5-dihydro-1,3,4-thiadiazole-2-sulfonamide (pH 7.5, 20°C); 0.0000235 mM for 5-amino-1,3,4-thiadiazole-2-sulfonamide (pH 7.5, 20°C); 0.0000303 mM for 4-amino-N-[2-(4-sulfamoylphenyl)ethyl]benzenesulfonamide (pH 7.5, 20°C); 0.0000371 mM for 4,5-dichlorobenzene-1,3-disulfonamide (pH 7.5, 20°C); 0.0000427 mM for 4-amino-N-(4-sulfamoylbenzyl)benzenesulfonamide (pH 7.5, 20°C); 0.0000453 mM for 4-amino-6-chlorobenzene-1,3-disulfonamide (pH 7.5, 20°C); 0.0000521 mM for 2-hydrazinylbenzenesulfonamide (pH 7.5, 20°C); 0.0000545 mM for 4-(hydroxymethyl)benzenesulfonamide (pH 7.5, 20°C); 0.0000567 mM for 4-(2-hydroxyethyl)benzenesulfonamide (pH 7.5, 20°C); 0.0000598 mM for 4-[(2-aminopyrimidin-4-yl)amino]benzenesulfonamide (pH 7.5, 20°C); 0.0000629 mM for 4-amino-6-(trifluoromethyl)benzene-1,3-disulfonamide (pH 7.5, 20°C); 0.0000715 mM for 4-sulfamoylbenzoic acid (pH 7.5, 20°C); 0.0000795 mM for 6-chloro-3,4-dihydro-2H-1,2,4-benzothiadiazine-7-sulfonamide 1,1-dioxide (pH 7.5, 20°C); 0.0000884 mM for 4-(1,1-dioxido-1,2-thiazinan-2-yl)benzenesulfonamide (pH 7.5, 20°C); 0.0000897 mM for 4-(5-methyl-3-phenyl-1,2-oxazol-4-yl)benzenesulfonamide (pH 7.5, 20°C); 0.0000991 mM for 4-amino-3-iodobenzenesulfonamide (pH 7.5, 20°C); 0.000125 mM for 4-hydrazinylbenzenesulfonamide (pH 7.5, 20°C); 0.000133 mM for 4-amino-3-bromobenzenesulfonamide (pH 7.5, 20°C); 0.000139 mM for 4-amino-3-chlorobenzenesulfonamide (pH 7.5, 20°C); 0.000199 mM for 4-amino-3-fluorobenzenesulfonamide (pH 7.5, 20°C); 0.000219 mM for benzenesulfonamide (pH 7.5, 20°C); 0.000402 mM for 4-(2-aminoethyl)benzenesulfonamide (pH 7.5, 20°C); 0.00044 mM for 2-aminobenzenesulfonamide (pH 7.5, 20°C); 0.000447 mM for 4-(aminomethyl)benzenesulfonamide (pH 7.5, 20°C); 0.000471 mM for 4-Aminobenzenesulfonamide (pH 7.5, 20°C); 0.000982 mM for 1-(1,2-benzoxazol-3-yl)methanesulfonamide (pH 7.5, 20°C); 0.001 mM for 4-[5-(4-methylphenyl)-3-(trifluoromethyl)-1H-pyrazol-1-yl]benzenesulfonamide (pH 7.5, 20°C); 0.001 mM for 1,2-benzothiazol-3(2H)-one 1,1-dioxide (pH 7.5, 20°C); 0.001 mM for [(3aS,5aR,8aR,8bS)-2,2,7,7-tetramethyltetrahydro-3aH-bis[1,3]dioxolo[4,5-b:4',5'-d]pyran-3a-yl]methyl sulfamate (pH 7.5, 20°C); 0.001 mM for 2-methoxy-N-[(1-methylpyrrolidin-2-yl)methyl]-5-sulfamoylbenzamide (pH 7.5, 20°C)
KM: 11.7 mM for CO2 (pH 7.5, 20°C)
kcat: 823000 s-1 for CO2 (pH 7.5, 20°C)
kcat/KM: 70000 mM-1 s-1 for CO2 (pH 7.5, 20°C)
Molecular weight: 26000 Da (SDS-PAGE)
Cloning: in Escherichia coli as a His-tagged-fusion protein
Purification: using Ni-NTA chromatography
Names used: alpha-carbonic anhydrase; VchCA

Pan, P.; Vermelho, A.B.; Capaci Rodrigues, G.; Scozzafava, A.; Tolvanen, M.E.; Parkkila, S.; Capasso, C.; Supuran, C.T. Cloning, characterization, and sulfonamide and thiol inhibition studies of an alpha-carbonic anhydrase from Trypanosoma cruzi, the causative agent of Chagas disease (2013), J. Med. Chem., 56, 1761-1771.
Organisms: Malassezia globosa, Trypanosoma cruzi
Substrates and products: CO2 + H2O -> H2CO3 [Trypanosoma cruzi, Malassezia globosa]
Inhibitors (-): (2Z)-2-(2-oxo-1,2-dihydro-3H-indol-3-ylidene)-N-(5-sulfanyl-1,3,4-thiadiazol-2-yl)hydrazinecarboxamide [Trypanosoma cruzi]; (2Z)-2-(3-bromobenzylidene)-N-(5-sulfanyl-1,3,4-thiadiazol-2-yl)hydrazinecarboxamide [Trypanosoma cruzi]; (2Z)-2-(3-methoxybenzylidene)-N-(5-sulfanyl-1,3,4-thiadiazol-2-yl)hydrazinecarboxamide [Trypanosoma cruzi]; (2Z)-2-(4-chlorobenzylidene)-N-(5-sulfanyl-1,3,4-thiadiazol-2-yl)hydrazinecarboxamide [Trypanosoma cruzi]; (2Z)-2-(4-methylpentan-2-ylidene)-N-(5-sulfanyl-1,3,4-thiadiazol-2-yl)hydrazinecarboxamide [Trypanosoma cruzi]; (2Z)-2-(5-bromo-2-oxo-1,2-dihydro-3H-indol-3-ylidene)-N-(5-sulfanyl-1,3,4-thiadiazol-2-yl)hydrazinecarboxamide [Trypanosoma cruzi]; (2Z)-2-benzylidene-N-(5-sulfanyl-1,3,4-thiadiazol-2-yl)hydrazinecarboxamide [Trypanosoma cruzi]; (4R)-4-(ethylamino)-2-(3-methoxypropyl)-3,4-dihydro-2H-thieno[3,2-e][1,2]thiazine-6-sulfonamide 1,1-dioxide [Malassezia globosa, Trypanosoma cruzi]; (4S,6S)-4-(ethylamino)-6-methyl-5,6-dihydro-4H-thieno[2,3-b]thiopyran-2-sulfonamide 7,7-dioxide [Malassezia globosa, Trypanosoma cruzi]; 1,2-benzothiazol-3(2H)-one 1,1-dioxide [Trypanosoma cruzi]; 1-(1,2-benzoxazol-3-yl)methanesulfonamide [Malassezia globosa, Trypanosoma cruzi]; 2-(hydroxymethyl)-4-nitro-N-[2-(4-sulfamoylphenyl)ethyl]benzenesulfonamide [Trypanosoma cruzi]; 2-aminobenzenesulfonamide [Malassezia globosa]; 2-methoxy-N-[(1-methylpyrrolidin-2-yl)methyl]-5-sulfamoylbenzamide [Malassezia globosa, Trypanosoma cruzi]; 3,5-dichloro-2-hydroxybenzenesulfonamide [Trypanosoma cruzi]; 3-(4-sulfamoylphenyl)propanoic acid [Malassezia globosa]; 3-aminobenzenesulfonamide [Trypanosoma cruzi]; 4,5-dichlorobenzene-1,3-disulfonamide [Malassezia globosa, Trypanosoma cruzi]; 4-(1,1-dioxido-1,2-thiazinan-2-yl)benzenesulfonamide [Trypanosoma cruzi]; 4-(2-aminoethyl)benzenesulfonamide [Malassezia globosa, Trypanosoma cruzi]; 4-(2-hydroxyethyl)benzenesulfonamide [Malassezia globosa, Trypanosoma cruzi]; 4-(5-methyl-3-phenyl-1,2-oxazol-4-yl)benzenesulfonamide [Malassezia globosa, Trypanosoma cruzi]; 4-(aminomethyl)benzenesulfonamide [Malassezia globosa, Trypanosoma cruzi]; 4-(hydroxymethyl)benzenesulfonamide [Malassezia globosa, Trypanosoma cruzi]; 4-amino-3,bromobenzenesulfonamide [Trypanosoma cruzi]; 4-amino-3-bromobenzenesulfonamide [Malassezia globosa]; 4-amino-3-chlorobenzenesulfonamide [Malassezia globosa, Trypanosoma cruzi]; 4-amino-3-fluorobenzenesulfonamide [Malassezia globosa, Trypanosoma cruzi]; 4-amino-3-iodobenzenesulfonamide [Malassezia globosa]; 4-amino-6-(trifluoromethyl)benzene-1,3-disulfonamide [Malassezia globosa, Trypanosoma cruzi]; 4-amino-6-chlorobenzene-1,3-disulfonamide [Malassezia globosa, Trypanosoma cruzi]; 4-amino-N-(4-sulfamoylbenzyl)benzenesulfonamide [Malassezia globosa, Trypanosoma cruzi]; 4-amino-N-(4-sulfamoylphenyl)benzenesulfonamide [Malassezia globosa, Trypanosoma cruzi]; 4-amino-N-[2-(4-sulfamoylphenyl)ethyl]benzenesulfonamide [Malassezia globosa, Trypanosoma cruzi]; 4-Aminobenzenesulfonamide [Malassezia globosa, Trypanosoma cruzi]; 4-bromobenzenesulfonamide [Malassezia globosa]; 4-bromophenyl sulfamate [Malassezia globosa]; 4-hydroxybenzenesulfonamide [Trypanosoma cruzi]; 4-sulfamoylbenzoic acid [Malassezia globosa, Trypanosoma cruzi]; 4-[(2-aminopyrimidin-4-yl)amino]benzenesulfonamide [Malassezia globosa, Trypanosoma cruzi]; 4-[5-(4-methylphenyl)-3-(trifluoromethyl)-1H-pyrazol-1-yl]benzenesulfonamide [Malassezia globosa, Trypanosoma cruzi]; 5-(3-chlorophenyl)-1,3,4-thiadiazole-2-sulfonamide [Malassezia globosa]; 5-([(4-aminophenyl)sulfonyl]amino)-1,3,4-thiadiazole-2-sulfonamide [Trypanosoma cruzi]; 5-amino-1,3,4-thiadiazole-2-sulfonamide [Malassezia globosa, Trypanosoma cruzi]; 5-imino-4-methyl-4,5-dihydro-1,3,4-thiadiazole-2-sulfonamide [Malassezia globosa, Trypanosoma cruzi]; 5-[(phenylsulfonyl)amino]-1,3,4-thiadiazole-2-sulfonamide [Malassezia globosa, Trypanosoma cruzi]; 6-chloro-3,4-dihydro-2H-1,2,4-benzothiadiazine-7-sulfonamide 1,1-dioxide [Trypanosoma cruzi]; 6-ethoxy-1,3-benzothiazole-2-sulfonamide [Malassezia globosa, Trypanosoma cruzi]
Inhibitors (-): acetazolamide [Trypanosoma cruzi]; benzene-1,3-disulfonamide [Trypanosoma cruzi]; benzenesulfonamide [Malassezia globosa, Trypanosoma cruzi]; N-(3-chloro-1H-indol-7-yl)benzene-1,4-disulfonamide [Malassezia globosa, Trypanosoma cruzi]; N-(4-bromophenyl)sulfuric diamide [Malassezia globosa]; N-(5-sulfamoyl-1,3,4-thiadiazol-2-yl)acetamide [Malassezia globosa, Trypanosoma cruzi]; N-(5-sulfanyl-1,3,4-thiadiazol-2-yl)hydrazinecarboxamide [Trypanosoma cruzi]; N-phenylsulfuric diamide [Malassezia globosa]; N-[(2E)-3-methyl-5-sulfamoyl-1,3,4-thiadiazol-2(3H)-ylidene]acetamide [Malassezia globosa, Trypanosoma cruzi]; phenyl sulfamate [Malassezia globosa]; [(3aS,5aR,8aR,8bS)-2,2,7,7-tetramethyltetrahydro-3aH-bis[1,3]dioxolo[4,5-b:4',5'-d]pyran-3a-yl]methyl sulfamate [Malassezia globosa, Trypanosoma cruzi]
Ki: 0.0000211 mM for (2Z)-2-benzylidene-N-(5-sulfanyl-1,3,4-thiadiazol-2-yl)hydrazinecarboxamide (pH 7.5, 20°C) [Trypanosoma cruzi]; 0.0000345 mM for (2Z)-2-(3-methoxybenzylidene)-N-(5-sulfanyl-1,3,4-thiadiazol-2-yl)hydrazinecarboxamide (pH 7.5, 20°C) [Trypanosoma cruzi]; 0.0000431 mM for (2Z)-2-(3-bromobenzylidene)-N-(5-sulfanyl-1,3,4-thiadiazol-2-yl)hydrazinecarboxamide (pH 7.5, 20°C) [Trypanosoma cruzi]; 0.0000524 mM for (2Z)-2-(4-methylpentan-2-ylidene)-N-(5-sulfanyl-1,3,4-thiadiazol-2-yl)hydrazinecarboxamide (pH 7.5, 20°C) [Trypanosoma cruzi]; 0.0000616 mM for acetazolamide (pH 7.5, 20°C) [Trypanosoma cruzi]; 0.0000616 mM for N-(5-sulfamoyl-1,3,4-thiadiazol-2-yl)acetamide (pH 7.5, 20°C) [Trypanosoma cruzi]; 0.000063 mM for 4-amino-N-[2-(4-sulfamoylphenyl)ethyl]benzenesulfonamide (pH 8.3, 20°C) [Malassezia globosa]; 0.0000643 mM for (2Z)-2-(4-chlorobenzylidene)-N-(5-sulfanyl-1,3,4-thiadiazol-2-yl)hydrazinecarboxamide (pH 7.5, 20°C) [Trypanosoma cruzi]; 0.000068 mM for 4-[(2-aminopyrimidin-4-yl)amino]benzenesulfonamide (pH 8.3, 20°C) [Malassezia globosa]; 0.0000719 mM for 4-(1,1-dioxido-1,2-thiazinan-2-yl)benzenesulfonamide (pH 7.5, 20°C) [Trypanosoma cruzi]; 0.0000725 mM for (2Z)-2-(5-bromo-2-oxo-1,2-dihydro-3H-indol-3-ylidene)-N-(5-sulfanyl-1,3,4-thiadiazol-2-yl)hydrazinecarboxamide (pH 7.5, 20°C) [Trypanosoma cruzi]; 0.0000749 mM for N-[(2E)-3-methyl-5-sulfamoyl-1,3,4-thiadiazol-2(3H)-ylidene]acetamide (pH 7.5, 20°C) [Trypanosoma cruzi]; 0.000079 mM for (2Z)-2-(2-oxo-1,2-dihydro-3H-indol-3-ylidene)-N-(5-sulfanyl-1,3,4-thiadiazol-2-yl)hydrazinecarboxamide (pH 7.5, 20°C) [Trypanosoma cruzi]; 0.000079 mM for 4-(2-aminoethyl)benzenesulfonamide (pH 8.3, 20°C) [Malassezia globosa]; 0.0000827 mM for 4-[5-(4-methylphenyl)-3-(trifluoromethyl)-1H-pyrazol-1-yl]benzenesulfonamide (pH 7.5, 20°C) [Trypanosoma cruzi]; 0.0000845 mM for N-(3-chloro-1H-indol-7-yl)benzene-1,4-disulfonamide (pH 7.5, 20°C) [Trypanosoma cruzi]; 0.0000855 mM for [(3aS,5aR,8aR,8bS)-2,2,7,7-tetramethyltetrahydro-3aH-bis[1,3]dioxolo[4,5-b:4',5'-d]pyran-3a-yl]methyl sulfamate (pH 7.5, 20°C) [Trypanosoma cruzi]; 0.0000873 mM for (4R)-4-(ethylamino)-2-(3-methoxypropyl)-3,4-dihydro-2H-thieno[3,2-e][1,2]thiazine-6-sulfonamide 1,1-dioxide (pH 7.5, 20°C) [Trypanosoma cruzi]; 0.0000879 mM for 2-methoxy-N-[(1-methylpyrrolidin-2-yl)methyl]-5-sulfamoylbenzamide (pH 7.5, 20°C) [Trypanosoma cruzi]; 0.0000882 mM for 6-ethoxy-1,3-benzothiazole-2-sulfonamide (pH 7.5, 20°C) [Trypanosoma cruzi]; 0.0000885 mM for 5-([(4-aminophenyl)sulfonyl]amino)-1,3,4-thiadiazole-2-sulfonamide (pH 7.5, 20°C) [Trypanosoma cruzi]; 0.00009 mM for 4-amino-6-(trifluoromethyl)benzene-1,3-disulfonamide (pH 8.3, 20°C) [Malassezia globosa]; 0.0000911 mM for 4-(5-methyl-3-phenyl-1,2-oxazol-4-yl)benzenesulfonamide (pH 7.5, 20°C) [Trypanosoma cruzi]; 0.000092 mM for 4-amino-6-chlorobenzene-1,3-disulfonamide (pH 8.3, 20°C) [Malassezia globosa]; 0.0000929 mM for (4S,6S)-4-(ethylamino)-6-methyl-5,6-dihydro-4H-thieno[2,3-b]thiopyran-2-sulfonamide 7,7-dioxide (pH 7.5, 20°C) [Trypanosoma cruzi]; 0.0000936 mM for 5-[(phenylsulfonyl)amino]-1,3,4-thiadiazole-2-sulfonamide (pH 7.5, 20°C) [Trypanosoma cruzi]; 0.000094 mM for 4-sulfamoylbenzoic acid (pH 8.3, 20°C) [Malassezia globosa]; 0.0000947 mM for (2Z)-2-(4-chlorobenzylidene)-N-(5-sulfanyl-1,3,4-thiadiazol-2-yl)hydrazinecarboxamide (pH 7.5, 20°C) [Trypanosoma cruzi]; 0.000104 mM for 4-amino-N-(4-sulfamoylbenzyl)benzenesulfonamide (pH 8.3, 20°C) [Malassezia globosa]; 0.000113 mM for N-(3-chloro-1H-indol-7-yl)benzene-1,4-disulfonamide (pH 8.3, 20°C) [Malassezia globosa]; 0.000116 mM for 4-amino-3-fluorobenzenesulfonamide (pH 8.3, 20°C) [Malassezia globosa]; 0.000118 mM for 4-(2-hydroxyethyl)benzenesulfonamide (pH 8.3, 20°C) [Malassezia globosa]; 0.000121 mM for 4-amino-3-chlorobenzenesulfonamide (pH 8.3, 20°C) [Malassezia globosa]; 0.000125 mM for N-(5-sulfanyl-1,3,4-thiadiazol-2-yl)hydrazinecarboxamide (pH 7.5, 20°C) [Trypanosoma cruzi]; 0.000128 mM for 4,5-dichlorobenzene-1,3-disulfonamide (pH 7.5, 20°C) [Trypanosoma cruzi]
Ki: 0.000134 mM for 6-chloro-3,4-dihydro-2H-1,2,4-benzothiadiazine-7-sulfonamide 1,1-dioxide (pH 7.5, 20°C) [Trypanosoma cruzi]; 0.000134 mM for 2-(hydroxymethyl)-4-nitro-N-[2-(4-sulfamoylphenyl)ethyl]benzenesulfonamide (pH 7.5, 20°C) [Trypanosoma cruzi]; 0.000152 mM for 3-(4-sulfamoylphenyl)propanoic acid (pH 8.3, 20°C) [Malassezia globosa]; 0.000174 mM for 4-(aminomethyl)benzenesulfonamide (pH 8.3, 20°C) [Malassezia globosa]; 0.000192 mM for 4-amino-N-[2-(4-sulfamoylphenyl)ethyl]benzenesulfonamide (pH 7.5, 20°C) [Trypanosoma cruzi]; 0.000234 mM for 4-(hydroxymethyl)benzenesulfonamide (pH 8.3, 20°C) [Malassezia globosa]; 0.000236 mM for 4-amino-N-(4-sulfamoylphenyl)benzenesulfonamide (pH 8.3, 20°C) [Malassezia globosa]; 0.000243 mM for 4-amino-N-(4-sulfamoylbenzyl)benzenesulfonamide (pH 7.5, 20°C) [Trypanosoma cruzi]; 0.000245 mM for 4-Aminobenzenesulfonamide (pH 8.3, 20°C) [Malassezia globosa]; 0.00032 mM for 2-methoxy-N-[(1-methylpyrrolidin-2-yl)methyl]-5-sulfamoylbenzamide (pH 8.3, 20°C) [Malassezia globosa]; 0.000346 mM for 4,5-dichlorobenzene-1,3-disulfonamide (pH 8.3, 20°C) [Malassezia globosa]; 0.000349 mM for 4-amino-3-bromobenzenesulfonamide (pH 8.3, 20°C) [Malassezia globosa]; 0.000365 mM for 4-amino-N-(4-sulfamoylphenyl)benzenesulfonamide (pH 7.5, 20°C) [Trypanosoma cruzi]; 0.000374 mM for 4-bromophenyl sulfamate (pH 8.3, 20°C) [Malassezia globosa]; 0.000413 mM for N-(4-bromophenyl)sulfuric diamide (pH 8.3, 20°C) [Malassezia globosa]; 0.000482 mM for 5-[(phenylsulfonyl)amino]-1,3,4-thiadiazole-2-sulfonamide (pH 8.3, 20°C) [Malassezia globosa]; 0.000534 mM for 5-amino-1,3,4-thiadiazole-2-sulfonamide (pH 7.5, 20°C) [Trypanosoma cruzi]; 0.000543 mM for 4-amino-3-iodobenzenesulfonamide (pH 8.3, 20°C) [Malassezia globosa]; 0.00065 mM for 4-bromobenzenesulfonamide (pH 8.3, 20°C) [Malassezia globosa]; 0.000652 mM for 5-imino-4-methyl-4,5-dihydro-1,3,4-thiadiazole-2-sulfonamide (pH 7.5, 20°C) [Trypanosoma cruzi]; 0.00081 mM for 4-[(2-aminopyrimidin-4-yl)amino]benzenesulfonamide (pH 7.5, 20°C) [Trypanosoma cruzi]; 0.00082 mM for 4-amino-6-chlorobenzene-1,3-disulfonamide (pH 7.5, 20°C) [Trypanosoma cruzi]; 0.000842 mM for 4-amino-6-(trifluoromethyl)benzene-1,3-disulfonamide (pH 7.5, 20°C) [Trypanosoma cruzi]; 0.000867 mM for 1-(1,2-benzoxazol-3-yl)methanesulfonamide (pH 7.5, 20°C) [Trypanosoma cruzi]; 0.00146 mM for [(3aS,5aR,8aR,8bS)-2,2,7,7-tetramethyltetrahydro-3aH-bis[1,3]dioxolo[4,5-b:4',5'-d]pyran-3a-yl]methyl sulfamate (pH 8.3, 20°C) [Malassezia globosa]; 0.00256 mM for phenyl sulfamate (pH 8.3, 20°C) [Malassezia globosa]; 0.0031 mM for N-phenylsulfuric diamide (pH 8.3, 20°C) [Malassezia globosa]; 0.00453 mM for benzenesulfonamide (pH 8.3, 20°C) [Malassezia globosa]; 0.00674 mM for benzenesulfonamide (pH 8.3, 20°C) [Malassezia globosa]; 0.006925 mM for 4-amino-3-chlorobenzenesulfonamide (pH 7.5, 20°C) [Trypanosoma cruzi]; 0.007231 mM for 4-(aminomethyl)benzenesulfonamide (pH 7.5, 20°C) [Trypanosoma cruzi]; 0.00765 mM for 1-(1,2-benzoxazol-3-yl)methanesulfonamide (pH 8.3, 20°C) [Malassezia globosa]; 0.00813 mM for 4-amino-3-fluorobenzenesulfonamide (pH 7.5, 20°C) [Trypanosoma cruzi]; 0.00821 mM for 1,2-benzothiazol-3(2H)-one 1,1-dioxide (pH 7.5, 20°C) [Trypanosoma cruzi]; 0.00852 mM for 4-amino-3,bromobenzenesulfonamide (pH 7.5, 20°C) [Trypanosoma cruzi]; 0.009238 mM for 4-(2-aminoethyl)benzenesulfonamide (pH 7.5, 20°C) [Trypanosoma cruzi]; 0.009433 mM for 3,5-dichloro-2-hydroxybenzenesulfonamide (pH 7.5, 20°C) [Trypanosoma cruzi]; 0.0098 mM for 2-aminobenzenesulfonamide (pH 8.3, 20°C) [Malassezia globosa]; 0.02546 mM for 3-aminobenzenesulfonamide (pH 7.5, 20°C) [Trypanosoma cruzi]; 0.0315 mM for 4-(5-methyl-3-phenyl-1,2-oxazol-4-yl)benzenesulfonamide (pH 8.3, 20°C) [Malassezia globosa]; 0.0348 mM for 4-[5-(4-methylphenyl)-3-(trifluoromethyl)-1H-pyrazol-1-yl]benzenesulfonamide (pH 8.3, 20°C) [Malassezia globosa]; 0.035 mM for 5-(3-chlorophenyl)-1,3,4-thiadiazole-2-sulfonamide (pH 8.3, 20°C) [Malassezia globosa]; 0.038 mM for 6-ethoxy-1,3-benzothiazole-2-sulfonamide (pH 8.3, 20°C) [Malassezia globosa]
Ki: 0.0442 mM for benzenesulfonamide (pH 7.5, 20°C) [Trypanosoma cruzi]; 0.0573 mM for 4-Aminobenzenesulfonamide (pH 7.5, 20°C) [Trypanosoma cruzi]; 0.0638 mM for benzene-1,3-disulfonamide (pH 7.5, 20°C) [Trypanosoma cruzi]; 0.06675 mM for 4-(2-hydroxyethyl)benzenesulfonamide (pH 7.5, 20°C) [Trypanosoma cruzi]; 0.07185 mM for 4-(hydroxymethyl)benzenesulfonamide (pH 7.5, 20°C) [Trypanosoma cruzi]; 0.07388 mM for 4-hydroxybenzenesulfonamide (pH 7.5, 20°C) [Trypanosoma cruzi]; 0.07455 mM for N-[(2E)-3-methyl-5-sulfamoyl-1,3,4-thiadiazol-2(3H)-ylidene]acetamide (pH 8.3, 20°C) [Malassezia globosa]; 0.076 mM for N-(5-sulfamoyl-1,3,4-thiadiazol-2-yl)acetamide (pH 8.3, 20°C) [Malassezia globosa]; 0.079 mM for 5-amino-1,3,4-thiadiazole-2-sulfonamide (pH 8.3, 20°C) [Malassezia globosa]; 0.079 mM for (4S,6S)-4-(ethylamino)-6-methyl-5,6-dihydro-4H-thieno[2,3-b]thiopyran-2-sulfonamide 7,7-dioxide (pH 8.3, 20°C) [Malassezia globosa]; 0.084 mM for 4-sulfamoylbenzoic acid (pH 7.5, 20°C) [Trypanosoma cruzi]; 0.084 mM for (4R)-4-(ethylamino)-2-(3-methoxypropyl)-3,4-dihydro-2H-thieno[3,2-e][1,2]thiazine-6-sulfonamide 1,1-dioxide (pH 8.3, 20°C) [Malassezia globosa]; 0.085 mM for 5-imino-4-methyl-4,5-dihydro-1,3,4-thiadiazole-2-sulfonamide (pH 8.3, 20°C) [Malassezia globosa]
KM: 8.1 mM for CO2 (pH 7.5, 20°C) [Trypanosoma cruzi]; 8.1 mM for CO2 (pH 8.3, 20°C) [Malassezia globosa]
kcat: 860000 s-1 for CO2 (pH 8.3, 20°C) [Malassezia globosa]; 1210000 s-1 for CO2 (pH 7.5, 20°C) [Trypanosoma cruzi]
kcat/KM: 69000 mM-1 s-1 for CO2 (pH 8.3, 20°C) [Malassezia globosa]; 149000 mM-1 s-1 for CO2 (pH 7.5, 20°C) [Trypanosoma cruzi]
Molecular weight: 34000 Da (SDS-PAGE) [Trypanosoma cruzi, Malassezia globosa]
Cloning: in Escherichia coli as a GST-fusion protein [Malassezia globosa]; using the baculovirus expression system as a His-tagged fusion protein [Trypanosoma cruzi]
Names used: alpha-carbonic anhydrase [Trypanosoma cruzi]; beta-carbonic anhydrase [Malassezia globosa]; MG-CA [Malassezia globosa]; TcCA [Trypanosoma cruzi]

Syrjaenen, L.; Vermelho, A.B.; Rodrigues, I.d.e..A.; Corte-Real, S.; Salonen, T.; Pan, P.; Vullo, D.; Parkkila, S.; Capasso, C.; Supuran, C.T. Cloning, characterization, and inhibition studies of a beta-carbonic anhydrase from Leishmania donovani chagasi, the protozoan parasite responsible for leishmaniasis (2013), J. Med. Chem., 56, 7372-7381.
Organisms: Leishmania chagasi
Substrates and products: CO2 + H2O -> H2CO3
Inhibitors (-): (2Z)-2-(2-oxo-1,2-dihydro-3H-indol-3-ylidene)-N-(5-sulfanyl-1,3,4-thiadiazol-2-yl)hydrazinecarboxamide; (2Z)-2-(3-bromobenzylidene)-N-(5-sulfanyl-1,3,4-thiadiazol-2-yl)hydrazinecarboxamide; (2Z)-2-(3-methoxybenzylidene)-N-(5-sulfanyl-1,3,4-thiadiazol-2-yl)hydrazinecarboxamide; (2Z)-2-(4-chlorobenzylidene)-N-(5-sulfanyl-1,3,4-thiadiazol-2-yl)hydrazinecarboxamide; (2Z)-2-(4-fluorobenzylidene)-N-(5-sulfanyl-1,3,4-thiadiazol-2-yl)hydrazinecarboxamide; (2Z)-2-(4-methylpentan-2-ylidene)-N-(5-sulfanyl-1,3,4-thiadiazol-2-yl)hydrazinecarboxamide; (2Z)-2-(5-bromo-2-oxo-1,2-dihydro-3H-indol-3-ylidene)-N-(5-sulfanyl-1,3,4-thiadiazol-2-yl)hydrazinecarboxamide; (2Z)-2-benzylidene-N-(5-sulfanyl-1,3,4-thiadiazol-2-yl)hydrazinecarboxamide; (4R)-4-(ethylamino)-2-(3-methoxypropyl)-3,4-dihydro-2H-thieno[3,2-e][1,2]thiazine-6-sulfonamide 1,1-dioxide; (4S,6S)-4-(ethylamino)-6-methyl-5,6-dihydro-4H-thieno[2,3-b]thiopyran-2-sulfonamide 7,7-dioxide; 1,2-benzothiazol-3(2H)-one 1,1-dioxide; 1-(1,2-benzoxazol-3-yl)methanesulfonamide; 2-(hydroxymethyl)-4-nitro-N-[2-(4-sulfamoylphenyl)ethyl]benzenesulfonamide; 2-methoxy-N-[(1-methylpyrrolidin-2-yl)methyl]-5-sulfamoylbenzamide; 3,5-dichloro-2-hydroxybenzenesulfonamide; 3-aminobenzenesulfonamide; 4,5-dichlorobenzene-1,3-disulfonamide; 4-(1,1-dioxido-1,2-thiazinan-2-yl)benzenesulfonamide; 4-(2-aminoethyl)benzenesulfonamide; 4-(2-hydroxyethyl)benzenesulfonamide; 4-(5-methyl-3-phenyl-1,2-oxazol-4-yl)benzenesulfonamide; 4-(aminomethyl)benzenesulfonamide; 4-(hydroxymethyl)benzenesulfonamide; 4-amino-3-bromobenzenesulfonamide; 4-amino-3-chlorobenzenesulfonamide; 4-amino-3-fluorobenzenesulfonamide; 4-amino-6-(trifluoromethyl)benzene-1,3-disulfonamide; 4-amino-6-chlorobenzene-1,3-disulfonamide; 4-amino-N-(4-sulfamoylbenzyl)benzenesulfonamide; 4-amino-N-(4-sulfamoylphenyl)benzenesulfonamide; 4-amino-N-[2-(4-sulfamoylphenyl)ethyl]benzenesulfonamide; 4-Aminobenzenesulfonamide; 4-hydroxybenzenesulfonamide; 4-sulfamoylbenzoic acid; 4-[(2-aminopyrimidin-4-yl)amino]benzenesulfonamide; 4-[5-(4-methylphenyl)-3-(trifluoromethyl)-1H-pyrazol-1-yl]benzenesulfonamide; 5-([(4-aminophenyl)sulfonyl]amino)-1,3,4-thiadiazole-2-sulfonamide; 5-amino-1,3,4-thiadiazole-2-sulfonamide; 5-imino-4-methyl-4,5-dihydro-1,3,4-thiadiazole-2-sulfonamide; 5-[(phenylsulfonyl)amino]-1,3,4-thiadiazole-2-sulfonamide; 6-chloro-3,4-dihydro-2H-1,2,4-benzothiadiazine-7-sulfonamide 1,1-dioxide; 6-ethoxy-1,3-benzothiazole-2-sulfonamide; acetazolamide; benzene-1,3-disulfonamide; benzenesulfonamide; N-(3-chloro-1H-indol-7-yl)benzene-1,4-disulfonamide; N-(5-sulfamoyl-1,3,4-thiadiazol-2-yl)acetamide; N-(5-sulfanyl-1,3,4-thiadiazol-2-yl)hydrazinecarboxamide; N-[(2E)-3-methyl-5-sulfamoyl-1,3,4-thiadiazol-2(3H)-ylidene]acetamide; [(3aS,5aR,8aR,8bS)-2,2,7,7-tetramethyltetrahydro-3aH-bis[1,3]dioxolo[4,5-b:4',5'-d]pyran-3a-yl]methyl sulfamate
Ki: 0.0000134 mM for (2Z)-2-(3-bromobenzylidene)-N-(5-sulfanyl-1,3,4-thiadiazol-2-yl)hydrazinecarboxamide (pH 7.5, 20°C); 0.0000184 mM for (2Z)-2-(4-chlorobenzylidene)-N-(5-sulfanyl-1,3,4-thiadiazol-2-yl)hydrazinecarboxamide (pH 7.5, 20°C); 0.0000195 mM for (2Z)-2-(4-methylpentan-2-ylidene)-N-(5-sulfanyl-1,3,4-thiadiazol-2-yl)hydrazinecarboxamide (pH 7.5, 20°C); 0.0000279 mM for (2Z)-2-benzylidene-N-(5-sulfanyl-1,3,4-thiadiazol-2-yl)hydrazinecarboxamide (pH 7.5, 20°C); 0.0000331 mM for (2Z)-2-(4-fluorobenzylidene)-N-(5-sulfanyl-1,3,4-thiadiazol-2-yl)hydrazinecarboxamide (pH 7.5, 20°C); 0.0000401 mM for (2Z)-2-(3-methoxybenzylidene)-N-(5-sulfanyl-1,3,4-thiadiazol-2-yl)hydrazinecarboxamide (pH 7.5, 20°C); 0.0000502 mM for 6-chloro-3,4-dihydro-2H-1,2,4-benzothiadiazine-7-sulfonamide 1,1-dioxide (pH 7.5, 20°C); 0.0000502 mM for 2-(hydroxymethyl)-4-nitro-N-[2-(4-sulfamoylphenyl)ethyl]benzenesulfonamide (pH 7.5, 20°C); 0.0000515 mM for 6-ethoxy-1,3-benzothiazole-2-sulfonamide (pH 7.5, 20°C); 0.0000596 mM for 4-sulfamoylbenzoic acid (pH 7.5, 20°C); 0.0000734 mM for 4-amino-N-[2-(4-sulfamoylphenyl)ethyl]benzenesulfonamide (pH 7.5, 20°C); 0.000074 mM for N-(5-sulfanyl-1,3,4-thiadiazol-2-yl)hydrazinecarboxamide (pH 7.5, 20°C); 0.0000871 mM for 4-amino-N-(4-sulfamoylbenzyl)benzenesulfonamide (pH 7.5, 20°C); 0.0000871 mM for N-[(2E)-3-methyl-5-sulfamoyl-1,3,4-thiadiazol-2(3H)-ylidene]acetamide (pH 7.5, 20°C); 0.0000917 mM for acetazolamide (pH 7.5, 20°C); 0.0000917 mM for N-(5-sulfamoyl-1,3,4-thiadiazol-2-yl)acetamide (pH 7.5, 20°C); 0.0000951 mM for 5-([(4-aminophenyl)sulfonyl]amino)-1,3,4-thiadiazole-2-sulfonamide (pH 7.5, 20°C); 0.0000953 mM for (2Z)-2-(4-chlorobenzylidene)-N-(5-sulfanyl-1,3,4-thiadiazol-2-yl)hydrazinecarboxamide (pH 7.5, 20°C); 0.000136 mM for 4-amino-N-(4-sulfamoylphenyl)benzenesulfonamide (pH 7.5, 20°C); 0.000144 mM for (2Z)-2-(2-oxo-1,2-dihydro-3H-indol-3-ylidene)-N-(5-sulfanyl-1,3,4-thiadiazol-2-yl)hydrazinecarboxamide (pH 7.5, 20°C); 0.000152 mM for (2Z)-2-(5-bromo-2-oxo-1,2-dihydro-3H-indol-3-ylidene)-N-(5-sulfanyl-1,3,4-thiadiazol-2-yl)hydrazinecarboxamide (pH 7.5, 20°C); 0.000189 mM for 4,5-dichlorobenzene-1,3-disulfonamide (pH 7.5, 20°C); 0.000227 mM for 4-(2-hydroxyethyl)benzenesulfonamide (pH 7.5, 20°C); 0.000236 mM for 5-[(phenylsulfonyl)amino]-1,3,4-thiadiazole-2-sulfonamide (pH 7.5, 20°C); 0.000316 mM for N-(3-chloro-1H-indol-7-yl)benzene-1,4-disulfonamide (pH 7.5, 20°C); 0.000338 mM for 4-[5-(4-methylphenyl)-3-(trifluoromethyl)-1H-pyrazol-1-yl]benzenesulfonamide (pH 7.5, 20°C); 0.000389 mM for 4-(hydroxymethyl)benzenesulfonamide (pH 7.5, 20°C); 0.000433 mM for 5-imino-4-methyl-4,5-dihydro-1,3,4-thiadiazole-2-sulfonamide (pH 7.5, 20°C); 0.000584 mM for 5-amino-1,3,4-thiadiazole-2-sulfonamide (pH 7.5, 20°C); 0.000705 mM for 4-(5-methyl-3-phenyl-1,2-oxazol-4-yl)benzenesulfonamide (pH 7.5, 20°C); 0.000764 mM for (4R)-4-(ethylamino)-2-(3-methoxypropyl)-3,4-dihydro-2H-thieno[3,2-e][1,2]thiazine-6-sulfonamide 1,1-dioxide (pH 7.5, 20°C); 0.000806 mM for (4S,6S)-4-(ethylamino)-6-methyl-5,6-dihydro-4H-thieno[2,3-b]thiopyran-2-sulfonamide 7,7-dioxide (pH 7.5, 20°C); 0.000834 mM for 4-(1,1-dioxido-1,2-thiazinan-2-yl)benzenesulfonamide (pH 7.5, 20°C); 0.000927 mM for 4-hydroxybenzenesulfonamide (pH 7.5, 20°C); 0.004819 mM for 4-amino-6-chlorobenzene-1,3-disulfonamide (pH 7.5, 20°C); 0.00596 mM for 3-aminobenzenesulfonamide (pH 7.5, 20°C); 0.00842 mM for 4-amino-3-bromobenzenesulfonamide (pH 7.5, 20°C); 0.00891 mM for benzene-1,3-disulfonamide (pH 7.5, 20°C); 0.009058 mM for 4-amino-3-chlorobenzenesulfonamide (pH 7.5, 20°C); 0.009083 mM for 4-amino-6-(trifluoromethyl)benzene-1,3-disulfonamide (pH 7.5, 20°C); 0.009135 mM for 3,5-dichloro-2-hydroxybenzenesulfonamide (pH 7.5, 20°C); 0.009251 mM for 4-Aminobenzenesulfonamide (pH 7.5, 20°C); 0.0156 mM for 4-amino-3-fluorobenzenesulfonamide (pH 7.5, 20°C); 0.1 mM for 4-(aminomethyl)benzenesulfonamide (pH 7.5, 20°C); 0.1 mM for 4-(2-aminoethyl)benzenesulfonamide (pH 7.5, 20°C)
Ki: 0.1 mM for 4-[(2-aminopyrimidin-4-yl)amino]benzenesulfonamide (pH 7.5, 20°C); 0.1 mM for benzenesulfonamide (pH 7.5, 20°C); 0.1 mM for 1-(1,2-benzoxazol-3-yl)methanesulfonamide (pH 7.5, 20°C); 0.1 mM for 1,2-benzothiazol-3(2H)-one 1,1-dioxide (pH 7.5, 20°C); 0.1 mM for [(3aS,5aR,8aR,8bS)-2,2,7,7-tetramethyltetrahydro-3aH-bis[1,3]dioxolo[4,5-b:4',5'-d]pyran-3a-yl]methyl sulfamate (pH 7.5, 20°C); 0.1 mM for 2-methoxy-N-[(1-methylpyrrolidin-2-yl)methyl]-5-sulfamoylbenzamide (pH 7.5, 20°C)
KM: 0.0158 mM for CO2 (pH 7.5, 20°C)
kcat: 935000 s-1 for CO2 (pH 7.5, 20°C)
kcat/KM: 59000 mM-1 s-1 for CO2 (pH 7.5, 20°C)
Molecular weight: 35000 Da (SDS-PAGE)
Cloning: using the baculovirus expression system as a His-tagged fusion protein
Names used: beta-carbonic anhydrase; LdcCA